OR4F17
Organism: Homo sapiens
Identifier: Q8NGA8
Protein name: Olfactory receptor 4F17

Regulation collected from pathway and interaction resources:
1. E2F4 (Transcription factor E2F4) regulates transcription of OR4F17 [HTRIdb; PMID 17531812]

Intercellular roles and location: cell surface, plasma membrane, receptor, transmembrane